Slitrk1 (MGI:MGI:2679446)
GO-CAM causal activity model. Organism: Mus musculus.

Annotated activities:
- Slitrk1 acts causally upstream of or within adult behavior [mutant phenotype: PMID 18794888]
- Slitrk1 acts causally upstream of or within homeostatic process [mutant phenotype: PMID 18794888]
- Slitrk1 has no recorded molecular function [no data found: GO_REF:0000015]
- Slitrk1 acts causally upstream of or within nervous system development [mutant phenotype: PMID 18794888]
- Slitrk1 acts causally upstream of or within multicellular organism growth [mutant phenotype: PMID 18794888]
- Slitrk1 acts causally upstream of or within axonogenesis [direct assay: PMID 14550773]
Other statements:
- Slitrk1 (located in membrane) [sequence similarity: PMID 14550773]